Transport systems of one family in the Transporter Classification Database ().

Putative phage spanin of 204 aas and 1 N-terminal TMS.
  Example: PPS of Mycobacterial phage Swish
  Protein: X4YDC0 - I-spanin - Mycobacterium phage Swish - 1 TMS

Putative phage spanin of 183 aas and 2 N-terminal TMSs.
  Example: PSS of Mycobacterium phage JacoRen57
  Protein: AZS06595.1 - membrane protein - Mycobacterium phage JacoRen57 - 2 TMS

Uncharacterized putative phage spanin of 183 aas and 2 N-terminal TMSs.
  Example: UP of Pseudonocardia sp. (rhizosphere metagenome)
  Protein: MBV9919275.1 - MAG: hypothetical protein JOY78_00250 - Pseudonocardia sp. - 2 TMS

Protein: MBV9871733.1

Together, these records describe The Putative Phage Spanin 11 (Spanin11) Family (TC 1.M.11).